diphosphoric acid (Homo sapiens): relations recorded in HumanCyc
These relations were computed from reaction records, so a cited paper may support only one of the underlying steps.

diphosphoric acid is used to produce 5-O-phosphonato-alpha-D-ribofuranosyl diphosphate(5-); ATP(4-); D-Ribose 5-phosphate; hydrogenphosphate; hydron; uracil.
diphosphoric acid reacts with ADP-D-ribose(2-); uridine 5'-monophosphate(2-).